RHEA:85683: queuosine(out) = queuosine(in)

Participants:
- queuosine (outside): CHEBI:60193; formula C17H23N5O7, charge 0; SMILES Nc1nc2c(c(CN[C@H]3C=C[C@H](O)[C@@H]3O)cn2[C@@H]2O[C@H](CO)[C@@H](O)[C@H]2O)c(=O)[nH]1
- queuosine (inside): CHEBI:60193; formula C17H23N5O7, charge 0; SMILES Nc1nc2c(c(CN[C@H]3C=C[C@H](O)[C@@H]3O)cn2[C@@H]2O[C@H](CO)[C@@H](O)[C@H]2O)c(=O)[nH]1
Reaction SMILES (left to right): NC1=NC2=C(C(=O)N1)C(CN[C@H]1C=C[C@H](O)[C@@H]1O)=CN2[C@@H]1O[C@H](CO)[C@@H](O)[C@H]1O>>NC1=NC2=C(C(=O)N1)C(CN[C@H]1C=C[C@H](O)[C@@H]1O)=CN2[C@@H]1O[C@H](CO)[C@@H](O)[C@H]1O
Status: approved, transport across a membrane, chemically balanced.
Gene Ontology function: GO:0160286 queuosine transmembrane transporter activity
Comment: The transport mechanism is unknown.

Enzymes curated in Swiss-Prot (3 proteins, 3 organisms):
- Homo sapiens (Human): SLC35F2, Queuine/queuosine transporter SLC35F2 (Q8IXU6; experimental; PMID:40526720)
- Mus musculus (Mouse): Slc35f2, Queuine/queuosine transporter SLC35F2 (Q7TML3; by similarity)
- Xenopus tropicalis (Western clawed frog) (Silurana tropicalis): slc35f2, Queuine/queuosine transporter SLC35F2 (Q0V9U2; by similarity)

Literature: PMID:40526720
